microRNA: hsa-miR-4457
Species: Mus musculus
Database: miRTarBase
Content: experimentally tested microRNA to target interactions; genes are those of the organism named

Weak evidence from HITS-CLIP聽, PMID 24038734 (1):
- P2ry1 (purinergic receptor P2Y, G-protein coupled 1)
